Organism: Homo sapiens
Source: HGNC, mainclass

Members (18):
CYP2A13, CYP2A6, CYP2A7, CYP2B6, CYP2C18, CYP2C19, CYP2C8, CYP2C9, CYP2D6, CYP2D7, CYP2E1, CYP2F1, CYP2G1P, CYP2J2, CYP2R1, CYP2S1, CYP2U1, CYP2W1

Category: Cytochrome P450 family 2